2',3'-diacyl-alpha,alpha-trehalose-2-sulfate (cpd34905) in ModelSEED biochemistry

formula C65H123O17S, charge -1, mass 1208.736; SMILES CCCCCCCCCCCCCCCC(=O)O[C@H]1[C@@H](O[C@H]2O[C@H](CO)[C@@H](O)[C@H](O)[C@H]2OS(=O)(=O)[O-])O[C@H](CO)[C@@H](O)[C@@H]1OC(=O)[C@@H](C)C[C@@H](C)C[C@@H](C)C[C@@H](C)C[C@@H](C)C[C@@H](C)C[C@@H](C)[C@H](O)CCCCCCCCCCCCCCC; InChIKey HJAKHOUALDNGGZ-COTXUEBMSA-M

Synonyms: 2-O-sulfo-2',3'-diacyl-alpha,alpha-trehalose; 3'-hydroxyphthioceranyl-2'-palmitoyl-2-O-sulfo-alpha,alpha-trehalose; SL1278

MetaCyc CPD-18706

Formed in:
- 2'-palmitoyl-2-O-sulfo-alpha,alpha-trehalose + C37-hydroxyphthioceranyl-PKS2 <=> ACP + 2',3'-diacyl-alpha,alpha-trehalose-2-sulfate (rxn43593, EC 2.3.1.db)
Consumed in:
- 3 2',3'-diacyl-alpha,alpha-trehalose-2-sulfate <=> 2 2'-palmitoyl-2-O-sulfo-alpha,alpha-trehalose + 3,6,6'-tri-hydroxyphthioceranyl-2-palmitoyl(stearoyl)-2'-sulfo-alpha-alpha-trehalose (rxn41226, EC 2.3.1.dc)